ACVR2B+ACVRL1
Organism: Homo sapiens
Identifier: complex of P37023_Q13705

Regulation collected from pathway and interaction resources:
- GDF2 (Growth/differentiation factor 2) acts on ACVR2B+ACVRL1 [ICELLNET; PMID 22710174, 27481709]
- BMP10 (Bone morphogenetic protein 10) acts on ACVR2B+ACVRL1 [ICELLNET; PMID 17878607]

Intercellular roles and location: adhesion, cell adhesion, cell surface, extracellular, intracellular, plasma membrane, plasma membrane transmembrane, receptor, transmembrane